# PKB

Organism: Rattus norvegicus
Source: iPTMnet
Note: the organism is that of the substrates

Substrates (phosphorylation sites) (1):
- Pak1 (p21 (RAC1) activated kinase 1): S21 (UniProt); PMID 9032240
